L-Malic acid disodium salt monohydrate (cpd30683) in ModelSEED biochemistry

Formed in:
- L-Malic acid disodium salt monohydrate [inside] <=> L-Malic acid disodium salt monohydrate [outside] (rxn39154)